Pathway: thiamine diphosphate biosynthesis
Organism: Synechococcus sp. (strain JA-3-3Ab) (Cyanobacteria bacterium Yellowstone A-Prime)

Class: Cofactor biosynthesis

Member: Phosphomethylpyrimidine synthase, gene thiC (CYA_0011), UniProt Q2JY68, EC 4.1.99.17
  5-amino-1-(5-phospho-beta-D-ribosyl)imidazole + S-adenosyl-L-methionine = 4-amino-2-methyl-5-(phosphooxymethyl)pyrimidine + CO + 5'-deoxyadenosine + formate + L-methionine + 3 H(+) [RHEA:24840]
  Cofactors: [4Fe-4S] cluster
  Function: Catalyzes the synthesis of the hydroxymethylpyrimidine phosphate (HMP-P) moiety of thiamine from aminoimidazole ribotide (AIR) in a radical S-adenosyl-L-methionine (SAM)-dependent reaction.
  Evidence for the pathway: by sequence model
